Biological processes and genes involved in the Apelin Adipocyte Signaling Pathway, significantly activated by the DOP diet
Transcriptome analysis indicates improved adipose tissue function in growing Iberian pig fed olive by-products based diets. Patricia Palma-Granados, et al. Front Genet. 2025;16(NA). PMC12122448, F2

Biological processes and genes involved in the Apelin Adipocyte Signaling Pathway, significantly activated by the DOP diet. © 2020-2022 QIAGEN. All rights reserved

Text mining of the figure suggests these Homo sapiens genes: HIF1A, APLN, GNA11, LIPE
